DsDNA-induced phase separation of HMGB1 activating the RAGE-mediated inflammatory signaling pathway in macrophages
CpG-A induces liquid–liquid phase separation of HMGB1 to activate the RAGE-mediated inflammatory pathway. Kaihui Peng, et al. Proc Natl Acad Sci U S A. 2025 Sep 10;122(37). PMC12452897, F5

Model of dsDNA-induced phase separation of HMGB1 activating the RAGE-mediated inflammatory signaling pathway in macrophages. dsDNA (derived from bacteria, viruses, and apoptotic cells) induces HMGB1 to undergo LLPS. The HMGB1-DNA complex then interacts with the RAGE receptor on the macrophage plasma membrane, triggering RAGE activation. Condensed phase of RAGE assembly facilitates the recruitment of the adaptor protein SLP76, which also undergoes LLPS in the cytoplasm, forming signaling condensates. SLP76 integrates downstream signaling molecules, such as Grb2, into these condensates, promoting the activation of the MAPK pathway. This cascade leads to the release of proinflammatory cytokines like TNF-α and IL-1β, thereby initiating an immune response to pathogenic infection. Created with BioRender.com

Candidate Homo sapiens genes, from OCR of the figure and alias matching: HMGB1, GRB2, SOS1, KRAS
